Organism: Pseudomonadaceae
Source: RegPrecise 3
Regulator type: Transcription factor
Genomes: Pseudomonas putida KT2440 (3 genes); Pseudomonas aeruginosa PAO1 (2 genes); Pseudomonas fluorescens Pf-5 (3 genes); Pseudomonas syringae pv. tomato str. DC3000 (3 genes); Pseudomonas entomophila L48 (3 genes); Pseudomonas mendocina ymp (3 genes)
Most common sites: ATTGGACCT-(15)-AATGGATCT-(5)-AGAACCAAT, ATTGGACCT-(15)-AATGGATCT-(5)-CGGACCATT, ATTGGACCC-(15)-GATGGCTCT-(5)-CGAACCATT, ATTGGCTCT-(15)-AATGGATCT-(5)-CAGACCAAT, ATTGGACCT-(15)-AATGGCTCT-(5)-AGAGCCAAT, ATTGGCTCT-(15)-AATGGATCT-(5)-CAGGCCAAT

Regulated gene orthologs, most conserved first:
- COG456 (RimI), PF00583 (GCN5-related N-acetyltransferase (GNAT) domain): 6 of 6 genomes (PP5344, PA5432, PFL_6150, PSPTO5506, PSEEN5493, Pmen_0132)
- COG1670 (RimL), PF00583 (GCN5-related N-acetyltransferase (GNAT) domain): 6 of 6 genomes (PP5345, PA5433, PFL_6151, PSPTO5507, PSEEN5494, Pmen_0133)
- pdxO2 (Pyridoxamine 5'-phosphate oxidase-related, FMN-binding): 5 of 6 genomes (PP5343, PFL_6149, PSPTO5505, PSEEN5492, Pmen_0131)

Regulog: PdxW2 - Pseudomonadaceae
Biological process: Pyridoxine biosynthesis
Effector: Pyridoxal-5-phosphate
Regulator family: GntR/MocR
